Relations of Homo sapiens ERN1 in Comparative Toxicogenomics Database, through Pathway Commons
Gene-to-gene relations here were derived automatically, often by joining two papers through a shared chemical. They need not mean that one gene acts on the other.

ERN1 changes the state of CASP3 [PMID 27323860]; CASP9 [PMID 27323860]; CCL2 [PMID 28973481]; CTSD [PMID 27638906]; CXCL8 [PMID 28973481]; ICAM1 [PMID 28973481]; NFKBIA [PMID 27323860]; XBP1.
ERN1 controls expression of ACE [PMID 28973481]; ACE2 [PMID 27638906]; AGT [PMID 28973481]; AGTR1 [PMID 28973481]; BAX [PMID 22543052]; BCL2 [PMID 22543052]; DDIT3 [PMID 22543052, 27323860]; ERN2 [PMID 31170431]; HIF1A [PMID 28973481]; MAPK8 [PMID 22543052]; MUC2 [PMID 31170431]; SELE [PMID 28973481]; XBP1 [PMID 22543052].
ERN1 has its expression controlled by BCL2L1 [PMID 23885834]; BRCA1 [PMID 25522274]; CYP2D6 [PMID 36083301]; ERGIC3 [PMID 27588471]; KRAS [PMID 27222248]; MIR26A1 [PMID 30402207]; NUS1 [PMID 33812996]; TXN [PMID 24140863].
ERN1 has its state changed by AQP7 [PMID 11972053, 32406909]; AQP9 [PMID 11972053, 19341753, 32406909]; AS3MT [PMID 28537708, 32406909]; CTSL [PMID 23968587, 32406909]; ETFA [PMID 24394546]; GCLC [PMID 18556457, 33813002]; GSTO1 [PMID 16930657, 32406909]; INS; MAP3K5; MIR384 [PMID 26864693]; PNP [PMID 12928150, 19248796, 32406909]; SLC39A8 [PMID 18556457, 33813002]; SLCO1B1 [PMID 16479312, 32406909]; SP1 [PMID 18556457, 33813002]; TGFB1 [PMID 35961541].
ERN1 is affected by (Z)-3-butylidenephthalide [PMID 23770345]; 1-methyl-4-phenyl-1,2,3,6-tetrahydropyridine; 1-naphthyl isothiocyanate [PMID 27344345]; 15-acetyldeoxynivalenol [PMID 20682335]; 17beta-estradiol [PMID 23373633, 31614463]; 17beta-hydroxy-5alpha-androstan-3-one [PMID 29581250]; 18alpha-glycyrrhetinic acid [PMID 29444456]; 2,2',4,4'-Tetrabromodiphenyl ether [PMID 22543052]; 3-acetyldeoxynivalenol [PMID 20682335, 35413383]; 3-chloropropane-1,2-diol [PMID 33651226]; 4-phenylbutyric acid [PMID 23885834, 29444456, 30796460, 33651226, 34520753, 36646296]; 5-fluorouracil [PMID 32535746]; Arsenic Trioxide [PMID 17963750, 19176121, 22521957, 25449439, 30660605, 34560123]; Butylparaben [PMID 29319206]; CGP 52608 [PMID 28238834]; CH-223191 [PMID 36646296]; Calcimycin [PMID 19139269]; Chitosamine [PMID 33812996]; Copper [PMID 30911355]; Didecyldimethylammonium [PMID 32763356]; Dithiothreitol [PMID 25321315]; EUK-134 [PMID 23885834]; Glucosamine [PMID 33812996]; Glucose [PMID 31022492, 35961541]; Glyphosate [PMID 31295307, 36584959].
ERN1 is affected by Gold [PMID 26551149]; Lactic Acid [PMID 30851411]; N(alpha)-methyl-L-tryptophan [PMID 31054353]; N-acetyl-L-cysteine [PMID 24394546, 27784618, 29373603, 34687772]; N-benzyloxycarbonyl-L-leucyl-L-leucyl-L-leucinal [PMID 19139269, 27638906]; N-methyl-4-phenylpyridinium; NORCANTHARIDIN [PMID 34272796]; Norbinaltorphimine [PMID 27323860]; Resveratrol [PMID 24224909, 24264887]; T-2 toxin [PMID 31170431]; acrylamide [PMID 32763439]; all-trans-retinoic acid [PMID 22498432, 23724009]; allopurinol [PMID 32535746]; amiodarone [PMID 28962527, 32651653, 34259586]; amosite asbestos [PMID 23885834]; anthra[1,9-cd]pyrazol-6(2H)-one [PMID 19139269]; aristolochic acid A [PMID 33212167]; arsenite(3-) [PMID 32406909]; atrazine [PMID 22378314]; aucubin [PMID 35961541]; azaspiracid [PMID 28939011]; benomyl [PMID 27784618]; benzo[a]pyrene [PMID 27901495]; benzo[a]pyrene diol epoxide I [PMID 19150397]; bisphenol A [PMID 30903817, 31601247, 32145629].
ERN1 is affected by bortezomib [PMID 22262760]; butyric acid [PMID 26784903]; cadmium atom [PMID 21120746, 29373603, 34687772]; cadmium dichloride [PMID 29444456, 30796460, 33813002]; cannabidiol [PMID 31699976]; cantharidin [PMID 27113412]; capsaicin [PMID 19139269, 19699254]; carbamazepine [PMID 24752500]; cerulenin [PMID 17283163]; chelator [PMID 30911355]; chloropicrin [PMID 22516760]; chrysophanol [PMID 30300626]; cisplatin [PMID 27594783, 37561086]; cobalt dichloride [PMID 19320972]; copper(II) sulfate [PMID 19549813]; curcumin [PMID 17999991, 29723631]; cycloheximide [PMID 26784903]; cyclosporin A [PMID 23958496, 25562108, 35033536]; deguelin [PMID 25322282]; demethoxycurcumin [PMID 26264395]; deoxynivalenol [PMID 20682335]; desferrioxamine B [PMID 32283200]; diclofenac [PMID 24752500]; dihydrocapsaicin [PMID 19139269]; dimethylarsinous acid [PMID 23487506].
ERN1 is affected by dinophysistoxin 1 [PMID 28939011]; diuron [PMID 35967413]; ethanol [PMID 24224909]; exendin-4 [PMID 30253173]; ferric ammonium citrate [PMID 32283200]; formaldehyde [PMID 17938736, 20655997, 24140967, 27664576]; fulvestrant [PMID 31601247]; geraniol [PMID 30141137]; ginsenoside Rg1 [PMID 30918470]; hexadecanoic acid [PMID 29031535, 29414781, 32283200, 32369900]; homocysteine [PMID 22964297]; hydrogen peroxide [PMID 23885834]; hydroquinone [PMID 36646296]; hydroxychloroquine [PMID 25321315]; indometacin [PMID 32535746]; leflunomide [PMID 28988120]; licoricidin [PMID 37013980]; linuron [PMID 30661753]; lipopolysaccharide [PMID 30918470]; luteolin [PMID 32407927]; metformin [PMID 36764371]; methamphetamine [PMID 27323860]; methylparaben [PMID 31745603]; methyltestosterone [PMID 27344345]; mithramycin [PMID 26784903].
ERN1 is affected by mono(2-ethylhexyl) phthalate [PMID 36005737]; morusin [PMID 29421517]; naltrexone [PMID 27323860]; ochratoxin A [PMID 36587836]; okadaic acid [PMID 28939011]; oleic acid [PMID 32369900]; orlistat [PMID 17283163]; paclitaxel [PMID 34272796]; paracetamol [PMID 18544908, 21420995, 29067470, 33387578]; paraquat [PMID 20929985, 22245251, 28986289, 34097952]; perfluorobutyric acid [PMID 36251517]; perfluorononanoic acid [PMID 32588087]; perfluorooctanoic acid [PMID 26879310, 36251517, 37044272]; perhexiline [PMID 36083301]; potassium iodide [PMID 24231001]; pyrazinecarboxamide [PMID 28063906]; quercetin [PMID 24612139]; rifampicin [PMID 32535746]; rotenone [PMID 26864693, 30141137]; sertraline [PMID 24865413]; silver molecular entity [PMID 29306025]; sirolimus [PMID 32283200]; sodium arsenite [PMID 28973481, 29361514, 32593899, 34032870]; sodium fluoride [PMID 21626649, 23707774, 24231001, 30633982, 35413380]; sulindac [PMID 32535746].
ERN1 is affected by surfactin peptide [PMID 34850538]; tert-butyl hydroperoxide [PMID 24394546]; thapsigargin [PMID 17963750, 19139269, 20493918, 22378314, 23576437, 23885834 and 8 more]; thymoquinone [PMID 29981725]; titanium dioxide [PMID 30273564]; tris(2-butoxyethyl) phosphate [PMID 29024780]; troglitazone [PMID 32535746]; tunicamycin [PMID 17127020, 19139269, 21432213, 22378314, 24224909, 25160872 and 7 more]; urethane [PMID 28818685]; ursolic acid [PMID 24802810, 36587836]; valproic acid [PMID 29154799]; vanillic acid [PMID 36764371]; zerumbone [PMID 36122806]; zoledronic acid [PMID 35587103].
ERN1 is in a complex with G3BP1; MFN2; RORA; SIGMAR1; STAT3; TRAF2.